Paics: innate immunity interactions
Curated in InnateDB. Organism: Mus musculus.

- Eed physically associates with Paics (physical association). coimmunoprecipitation, stem cell, embryo, PMID 24457600